# CPAP-STIL complex
Organism: Homo sapiens
Complex Portal accession: CPX-1159

A protein complex that is required for centriole biogenesis and duplication. During procentriole formation during G1/S transition, PKL4 (O00444) activates STIL by phosphorylating its STAN domain, then activated STIL loads SASS6 and CENPJ (CPAP) to the base of the procentriole to initiate procentriole assembly. Together with CEP135 (Q66GS9), CENPJ and SASS6 form the central scaffolding of the 9-fold symmetry of the procentriole. In the assembled centriole 9 homodimers of SASS6 form the central waggon wheel while CEP135 and CENPJ connect SASS6 to the microtubules. Lack of the complex or any of its subunits leads to a loss of centriole formation or spindle formation while overexpression leads to overly long centrioles. Patients with autosomal recessive primary microcephaly often present with aberrant spindle positioning in progenitor cells during brain development and mutations in CENPJ or STIL.

Properties: CENPJ (CPAP) contains a conserved C-terminal TCP domain (called G-box) which interacts with the highly conserved, proline-rich, CR2 motif of STIL in the process of procentriole growth. All three subunits form homodimers in vitro but the likely stoichometry for this complex is CENPJ:SASS6:STIL 1:2:1. CENPJ E1235 is crucial for the binding to STIL. STIL may bind both, SASS6 and CENPJ, but evidence is currently missing.

Gene Ontology: positive regulation of spindle assembly (GO:1905832); regulation of mitotic spindle organization (GO:0060236); cytoplasm (GO:0005737); positive regulation of centriole replication (GO:0046601); procentriole replication complex (GO:0120099); microtubule binding (GO:0008017); positive regulation of G1/S transition of mitotic cell cycle (GO:1900087)

Components:
STIL (SCL-interrupting locus protein, UniProt Q15468)
SASS6 (Spindle assembly abnormal protein 6 homolog, UniProt Q6UVJ0)
CPAP (Centrosomal P4.1-associated protein, UniProt Q9HC77)

Disease: Autosomal recessive primary microcephaly (MCPH) [MONDO:0016660]: rare genetically heterogeneous disorder of neurogenic brain development characterized by reduced head circumference at birth with no gross anomalies of brain architecture and variable degrees of intellectual impairment.
Evidence: physical interaction evidence used in manual assertion (ECO:0000353); intact:EBI-7488436
References: PMID 24052813